fgfr4 (ZFIN:ZDB-GENE-980526-488)
GO-CAM causal activity model. Organism: Danio rerio.

Annotated activities:
- fgfr4 has ATP binding [sequence similarity: PMID 8589434]
- fgfr4 has fibroblast growth factor receptor activity [sequence similarity: PMID 8589434]
- fgfr4 acts causally upstream of or within fibroblast growth factor receptor signaling pathway [sequence similarity: PMID 8589434]
- fgfr4 acts causally upstream of or within regulation of hematopoietic stem cell differentiation [mutant phenotype: PMID 25428693]
- fgfr4 has protein binding [physical interaction: PMID 18296487]